EC 1.4.1.2: glutamate dehydrogenase (BRENDA) (part 6 of 13)

KM (continued):
- 0.046 mM for NAD+; Agaricus bisporus [Kersten 1999]
- 0.05 mM for NADH; Streptomyces fradiae [Nguyen 1997]
- 0.053 mM for NADPH (mutant enzyme E243K, in 100 mM potassium phosphate buffer at pH 7 with 20 mM oxoglutarate and 100 mM ammonium chloride); Peptoniphilus asaccharolyticus [Carrigan 2007]
- 0.055 mM for NADH; Achlya sp. (in: Oomycetes) [Smith 1975]
- 0.055 mM for NADH (wild-type CsGDH, Vmax: 285 micromol/min/mg, pH 8.0, 25°C); [Clostridium] symbiosum [Sharkey 2009]
- 0.06 mM for NADH; Agaricus bisporus [Kersten 1999]
- 0.06 mM for NADH (pH 8.0, 23°C); Benjaminiella poitrasii [Joshi 2013]
- 0.065 mM for NADPH; Pyrococcus sp. [Jongsareejit 1998]
- 0.066 mM for 2-oxoglutarate; Pyrobaculum islandicum [Kujo 1998]
- 0.07 mM for NADH; Alicyclobacillus acidocaldarius [Consalvi 1994]
- 0.07 mM for NADH (wild-type); Bacillus subtilis [Khan 2005a, Khan 2005b]
- 0.076 mM for NAD+ (mutant D165N); [Clostridium] symbiosum [Paradisi 2005a]
- 0.08 mM for NAD+ (wild-type); Bacillus subtilis [Khan 2005b]
- 0.0862 mM for 2-oxoglutarate (mutant D165N); [Clostridium] symbiosum [Paradisi 2005a]
- 0.089 mM for NADH; Laccaria bicolor [Garnier 1997]
- 0.09 mM for NADH (activated NAD-GDH); Dictyostelium discoideum [Pamula 1996]
- 0.091 mM for NADH (mutant M101S); Bacillus subtilis [Khan 2005a]
- 0.095 mM for NADH (mutant G82K); Bacillus subtilis [Khan 2005a]
- 0.103 mM for 2-oxoglutarate (pH 7, 25°C); Peptoniphilus asaccharolyticus [Carrigan 2005]
- 0.112 mM for NAD+ (pH 9.0, 40°C, recombinant enzyme in presence of DMSO); Halobacterium salinarum [Munawar 2012]
- 0.118 mM for NAD+ (pH 9.0, 40°C, recombinant enzyme); Halobacterium salinarum [Munawar 2012]
- 0.125 mM for 2-oxoglutarate (wild-type); [Clostridium] symbiosum [Paradisi 2005a]
- 0.125 mM for NAD+ (wild type enzyme, in 0.1 M potassium phosphate buffer, at pH 7.0 and 25°C); [Clostridium] symbiosum [Hamza 2007]
- 0.138 mM for NAD+ (mutant enzyme W393F, in 0.1 M potassium phosphate buffer, at pH 7.0 and 25°C); [Clostridium] symbiosum [Hamza 2007]
- 0.14 mM for NAD+ (0.008 mM inhibitor 3-(3,5-dibromo)-4-hydroxybenzylidine-5-iodo-1,3-dihydro-indol-2-one, Vmax: 0.04, pH 7.5); Bos taurus [Li 2009]
- 0.14 mM for NAD+ (wild-type); [Clostridium] symbiosum [Paradisi 2005a]
- 0.14 mM for NADH; Pyrococcus sp. [Jongsareejit 1998]
- 0.16 mM for L-glutamate (native enzyme); Pyrobaculum islandicum [Goda 2005]
- 0.16 mM for L-glutamate (recombinant, heat-activated enzyme); Pyrobaculum islandicum [Goda 2005]
- 0.16 mM for NADH (mutant E27F); Bacillus subtilis [Khan 2005b]
- 0.163 mM for NADP+ (chimeric protein CEC consisting of the substrate-binding domain of CsGDH and the coenzyme-binding domain of Escherichia coli GDH, Vmax: 80.8 micromol/min/mg, pH 8.0, 25°C); [Clostridium] symbiosum [Sharkey 2009]
- 0.168 mM for NAD+ (wild-type CsGDH, Vmax: 40.6 micromol/min/mg, pH 8.0, 25°C); [Clostridium] symbiosum [Sharkey 2009]
- 0.17 mM for L-glutamate; Pyrobaculum islandicum [Kujo 1998]
- 0.17 mM for NAD+ (pH 8.0, 23°C); Benjaminiella poitrasii [Joshi 2013]
- 0.18 mM for L-glutamate (recombinant, urea-activated enzyme); Pyrobaculum islandicum [Goda 2005]
- 0.19 mM for NADH (pH 8.0); Salinibacter ruber [Bonete 2003]
- 0.2 mM for 2-oxoglutarate; Pyrococcus sp. [Jongsareejit 1998]
- 0.22 mM for NAD+ (mutant enzyme W449F, in 0.1 M potassium phosphate buffer, at pH 7.0 and 25°C); [Clostridium] symbiosum [Hamza 2007]
- 0.23 mM for NAD+ (0.0015 mM inhibitor 3-(3,5-dibromo)-4-hydroxybenzylidine-5-iodo-1,3-dihydro-indol-2-one, Vmax: 0.13, pH 7.5); Bos taurus [Li 2009]
- 0.23 mM for NAD+ (mutant enzyme W64F, in 0.1 M potassium phosphate buffer, at pH 7.0 and 25°C); [Clostridium] symbiosum [Hamza 2007]
- 0.238 mM for NADPH (mutant enzyme D245K, in 100 mM potassium phosphate buffer at pH 7 with 20 mM oxoglutarate and 100 mM ammonium chloride); Peptoniphilus asaccharolyticus [Carrigan 2007]
- 0.24 mM for L-glutamate; Laccaria bicolor [Garnier 1997]
- 0.26 mM for NAD+ (0.004 mM inhibitor 3-(3,5-dibromo)-4-hydroxybenzylidine-5-iodo-1,3-dihydro-indol-2-one, Vmax: 0.09, pH 7.5); Bos taurus [Li 2009]
- 0.26 mM for NAD+ (0.009 mM inhibitor biothionol, Vmax: 0.05, pH 7.5); Bos taurus [Li 2009]
- 0.27 mM for NAD+; Thermus thermophilus [Ruiz 1998]
- 0.28 mM for NAD+; Laccaria bicolor [Garnier 1997]
- 0.3 mM for NAD+; Streptomyces fradiae [Nguyen 1997]
- 0.31 mM for NAD+ (without inhibitor 3-(3,5-dibromo)-4-hydroxybenzylidine-5-iodo-1,3-dihydro-indol-2-one, Vmax: 0.24, pH 7.5); Bos taurus [Li 2009]
- 0.31 mM for NAD+ (without inhibitor biothionol, Vmax: 0.24, pH 7.5); Bos taurus [Li 2009]
- 0.33 mM for NAD+; Neurospora crassa [Smith 1975]
- 0.34 mM for L-glutamate (wild-type); Bacillus subtilis [Khan 2005b]
- 0.345 mM for NAD+ (pH 7, 25°C); Peptoniphilus asaccharolyticus [Carrigan 2005]
- 0.35 mM for NAD+; Alicyclobacillus acidocaldarius [Consalvi 1994]
- 0.35 mM for NAD+ (mutant enzyme W310F, in 0.1 M potassium phosphate buffer, at pH 7.0 and 25°C); [Clostridium] symbiosum [Hamza 2007]
- 0.36 mM for NAD+ (0.005 mM inhibitor biothionol, Vmax: 0.13, pH 7.5); Bos taurus [Li 2009]
- 0.39 mM for L-glutamate (0.009 mM inhibitor biothionol, Vmax: 0.05, pH 7.5); Bos taurus [Li 2009]
- 0.4 mM for NAD+; Blastocladiella emersonii [Smith 1975]
- 0.4 mM for NAD+ (mutant enzyme W243F, in 0.1 M potassium phosphate buffer, at pH 7.0 and 25°C); [Clostridium] symbiosum [Hamza 2007]
- 0.41 mM for NADH (mutant Q144R); Bacillus subtilis [Khan 2005b]
- 0.43 mM for NAD+ (0.003 mM inhibitor biothionol, Vmax: 0.22, pH 7.5); Bos taurus [Li 2009]
- 0.431 mM for NADPH (mutant enzyme W244S, in 100 mM potassium phosphate buffer at pH 7 with 20 mM oxoglutarate and 100 mM ammonium chloride); Peptoniphilus asaccharolyticus [Carrigan 2007]
- 0.476 mM for NADPH (mutant enzyme E243D, in 100 mM potassium phosphate buffer at pH 7 with 20 mM oxoglutarate and 100 mM ammonium chloride); Peptoniphilus asaccharolyticus [Carrigan 2007]
- 0.5 mM for NAD+ (NAD+-dependent enzyme); Psychrobacter sp. [Camardella 2002a]
- 0.5 mM for NAD+ (pH 8.0, 20°C); Psychrobacter sp. [Camardella 2002b]
- 0.51 mM for NADPH (chimeric protein CEC consisting of the substrate-binding domain of CsGDH and the coenzyme-binding domain of Escherichia coli GDH, Vmax: 2180 micromol/min/mg, pH 8.0, 25°C); [Clostridium] symbiosum [Sharkey 2009]
- 0.55 mM for NADH; Neurospora crassa [Smith 1975]
- 0.56 mM for 2-oxoglutarate; Blastocladiella emersonii [Smith 1975]
- 0.56 mM for NAD+; Bacillus cereus [Jahns 1993]
- 0.61 mM for NAD+; Achlya sp. (in: Oomycetes) [Smith 1975]
- 0.65 mM for 2-oxoglutarate (wild-type); Bacillus subtilis [Khan 2005a, Khan 2005b]
- 0.71 mM for 2-oxoglutarate; Entodinium caudatum [Newbold 2005]
- 0.75 mM for 2-oxoglutarate (activated NAD-GDH); Dictyostelium discoideum [Pamula 1996]
- 0.8 mM for NAD+; Clostridioides difficile [Anderson 1993]
- 0.92 mM for 2-oxoglutarate (pH 9.5, 50°C); Pyrobaculum calidifontis [Wakamatsu 2013b]
- 0.92 mM for 2-oxoglutarate (pH 9.5, 50°C, recombinant enzyme); Pyrobaculum calidifontis [Wakamatsu 2013a]
- 0.93 mM for 2-oxoglutarate (mutant E27F); Bacillus subtilis [Khan 2005b]
- 0.98 mM for NH4+; Pyrococcus sp. [Jongsareejit 1998]
- 1.06 mM for L-glutamate (0.005 mM inhibitor biothionol, Vmax: 0.1, pH 7.5); Bos taurus [Li 2009]
- 1.17 mM for L-glutamate (0.003 mM inhibitor biothionol, Vmax: 0.14, pH 7.5); Bos taurus [Li 2009]
- 1.2 mM for NAD+ (mutant C825G, pH 9.0, 25°C); Janthinobacterium lividum [Kawakami 2014]
- 1.2 mM for NAD+ (mutant V1139A, pH 9.0, 25°C); Janthinobacterium lividum [Kawakami 2014]
- 1.22 mM for 2-oxoglutarate (mutant Q144R); Bacillus subtilis [Khan 2005b]
- 1.27 mM for L-glutamate (0.008 mM inhibitor 3-(3,5-dibromo)-4-hydroxybenzylidine-5-iodo-1,3-dihydro-indol-2-one, Vmax: 0.05, pH 7.5); Bos taurus [Li 2009]
- 1.3 mM for NAD+ (mutant C872R, pH 9.0, 25°C); Janthinobacterium lividum [Kawakami 2014]
- 1.3 mM for NAD+ (wild-type, pH 9.0, 25°C); Janthinobacterium lividum [Kawakami 2014]
- 1.35 mM for 2-oxoglutarate; Laccaria bicolor [Garnier 1997]
- 1.38 mM for L-glutamate (0.0015 mM inhibitor 3-(3,5-dibromo)-4-hydroxybenzylidine-5-iodo-1,3-dihydro-indol-2-one, Vmax: 0.13, pH 7.5); Bos taurus [Li 2009]
- 1.38 mM for L-glutamate (without inhibitor 3-(3,5-dibromo)-4-hydroxybenzylidine-5-iodo-1,3-dihydro-indol-2-one, Vmax: 0.17, pH 7.5); Bos taurus [Li 2009]
- 1.39 mM for L-glutamate (wild-type CsGDH, Vmax: 47.1 micromol/min/mg, pH 8.0, 25°C); [Clostridium] symbiosum [Sharkey 2009]
- 1.4 mM for L-glutamate; Blastocladiella emersonii [Smith 1975]
- 1.5 mM for NAD+ (mutant D869A, pH 9.0, 25°C); Janthinobacterium lividum [Kawakami 2014]
- 1.53 mM for L-glutamate (0.004 mM inhibitor 3-(3,5-dibromo)-4-hydroxybenzylidine-5-iodo-1,3-dihydro-indol-2-one, Vmax: 0.09, pH 7.5); Bos taurus [Li 2009]
- 1.62 mM for L-glutamate (without inhibitor biothionol, Vmax: 0.18, pH 7.5); Bos taurus [Li 2009]
- 1.64 mM for NADPH (pH 7, 25°C); Peptoniphilus asaccharolyticus [Carrigan 2005]
- 1.64 mM for NADPH (wild type enzyme, in 100 mM potassium phosphate buffer at pH 7 with 20 mM oxoglutarate and 100 mM ammonium chloride); Peptoniphilus asaccharolyticus [Carrigan 2007]
- 1.7 mM for 2-oxoglutarate; Pinus sylvestris [Schlee 1994]
- 1.9 mM for 2-oxoglutarate (non-activated NAD-GDH); Dictyostelium discoideum [Pamula 1996]
- 100 mM for 2-oxoglutarate (mutant M101S); Bacillus subtilis [Khan 2005a]
- 12.9 mM for NH4+ (wild-type CsGDH, Vmax: 307 micromol/min/mg, pH 8.0, 25°C); [Clostridium] symbiosum [Sharkey 2009]
- 1349 mM for L-glutamate (chimeric protein CEC consisting of the substrate-binding domain of CsGDH and the coenzyme-binding domain of Escherichia coli GDH, Vmax: 121.9 micromol/min/mg, pH 8.0, 25°C); [Clostridium] symbiosum [Sharkey 2009]
- 14.2 mM for NH4+; Streptomyces fradiae [Nguyen 1997]
- 144 mM for NH4+ (pH 7, 25°C); Peptoniphilus asaccharolyticus [Carrigan 2005]
- 17 mM for NH4+; Neurospora crassa [Smith 1975]
- 18.2 mM for L-glutamate (mutant enzyme W243F, in 0.1 M potassium phosphate buffer, at pH 7.0 and 25°C); [Clostridium] symbiosum [Hamza 2007]
- 19 mM for NH4+; Pinus sylvestris [Schlee 1994]
- 2.1 mM for NAD+ (in the presence of 20 mM L-glutamate, in 100 mM glycine/NaOH (pH 9.5), at 25°C); Janthinobacterium lividum [Kawakami 2007]
- 2.1 mM for NAD+ (mutant C1141T, pH 9.0, 25°C); Janthinobacterium lividum [Kawakami 2014]
- 2.27 mM for oxaloacetate (mutant M101S); Bacillus subtilis [Khan 2005a]
- 2.33 mM for NH4+; Entodinium caudatum [Newbold 2005]
- 2.36 mM for 2-oxoglutarate (NAD+-dependent enzyme); Psychrobacter sp. [Camardella 2002a]
- 2.36 mM for 2-oxoglutarate (pH 8.0, 20°C); Psychrobacter sp. [Camardella 2002b]
- 2.5-5 mM for L-glutamate (pH 7.5, 25°C); Arabidopsis thaliana [Grzechowiak 2020]
- 2.5-5 mM for L-glutamate (with NAD+, recombinant enzyme, pH and temperature not specified in the publication); Arabidopsis thaliana [Grzechowiak 2020]
- 2.66 mM for L-glutamate (mutant D165N); [Clostridium] symbiosum [Paradisi 2005a]
- 2.85 mM for 2-oxoglutarate (wild-type CsGDH, Vmax: 546 micromol/min/mg, pH 8.0, 25°C); [Clostridium] symbiosum [Sharkey 2009]
- 22.8 mM for NH4+ (non-activated NAD-GDH); Dictyostelium discoideum [Pamula 1996]
- 24.6 mM for NH3 (pH 8.0, 20°C); Psychrobacter sp. [Camardella 2002b]
- 24.6 mM for NH4+ (NAD+-dependent enzyme); Psychrobacter sp. [Camardella 2002a]
- 25 mM for L-glutamate; Alicyclobacillus acidocaldarius [Consalvi 1994]
- 25.6 mM for NH4+ (activated NAD-GDH); Dictyostelium discoideum [Pamula 1996]
- 26 mM for NH4+; Achlya sp. (in: Oomycetes) [Smith 1975]
- 27.7 mM for NH4+ (pH 8.0, 23°C); Benjaminiella poitrasii [Joshi 2013]
- 28.6 mM for L-glutamate (NAD+-dependent enzyme); Psychrobacter sp. [Camardella 2002a]
- 28.6 mM for L-glutamate (pH 8.0, 20°C); Psychrobacter sp. [Camardella 2002b]
- 285 mM for 2-oxoglutarate (chimeric protein CEC consisting of the substrate-binding domain of CsGDH and the coenzyme-binding domain of Escherichia coli GDH, 781 mM NH4Cl, Vmax: 2260 micromol/min/mg, pH 8.0, 25°C); [Clostridium] symbiosum [Sharkey 2009]
- 3.1 mM for L-glutamate; Achlya sp. (in: Oomycetes) [Smith 1975]
- 3.12 mM for 2-oxoglutarate (pH 8.0, 23°C); Benjaminiella poitrasii [Joshi 2013]
- 3.25 mM for L-glutamate (mutant enzyme W393F, in 0.1 M potassium phosphate buffer, at pH 7.0 and 25°C); [Clostridium] symbiosum [Hamza 2007]
- 3.25 mM for L-glutamate (wild type enzyme, in 0.1 M potassium phosphate buffer, at pH 7.0 and 25°C); [Clostridium] symbiosum [Hamza 2007]
- 3.3 mM for 2-oxoglutarate; Achlya sp. (in: Oomycetes), Cucurbita pepo [Smith 1975, El-Shora 2001]
- 3.3 mM for L-glutamate (mutant enzyme W449F, in 0.1 M potassium phosphate buffer, at pH 7.0 and 25°C); [Clostridium] symbiosum [Hamza 2007]
- 3.4 mM for 2-oxoglutarate; Streptomyces fradiae [Nguyen 1997]
- 3.41 mM for L-glutamate (mutant enzyme W64F, in 0.1 M potassium phosphate buffer, at pH 7.0 and 25°C); [Clostridium] symbiosum [Hamza 2007]
- 3.7 mM for NADP+ (pH 7, 25°C); Peptoniphilus asaccharolyticus [Carrigan 2005]
- 3.7-5 mM for L-glutamate (mutant enzyme W310F, in 0.1 M potassium phosphate buffer, at pH 7.0 and 25°C); [Clostridium] symbiosum [Hamza 2007]
- 3.97 mM for L-glutamate (wild-type); [Clostridium] symbiosum [Paradisi 2005a]
- 300 mM for NH3 (pH 8.0); Salinibacter ruber [Bonete 2003]
- 304 mM for NH4+ (chimeric protein CEC consisting of the substrate-binding domain of CsGDH and the coenzyme-binding domain of Escherichia coli GDH, Vmax: 1960 micromol/min/mg, pH 8.0, 25°C); [Clostridium] symbiosum [Sharkey 2009]
- 32.2 mM for L-glutamate; Streptomyces fradiae [Nguyen 1997]
- 33 mM for NH4+; Streptomyces clavuligerus [Minambres 2000]
- 33.3 mM for NH4+; Cucurbita pepo [El-Shora 2001]
- 33.33 mM for L-glutamate (pH 8.0, 23°C); Benjaminiella poitrasii [Joshi 2013]
- 37 mM for NH4+; Laccaria bicolor [Garnier 1997]
- 37.1 mM for L-glutamate; Agaricus bisporus [Kersten 1999]
- 4.16 mM for oxaloacetate (mutant G82K); Bacillus subtilis [Khan 2005a]
- 4.3 mM for L-glutamate; Clostridioides difficile [Anderson 1993]
- 4.6 mM for 2-oxoglutarate; Neurospora crassa [Smith 1975]
- 40 mM for NH4+; Blastocladiella emersonii [Smith 1975]
- 42.5 mM for NADH; Pinus sylvestris [Schlee 1994]
- 49 mM for L-glutamate; Thermus thermophilus [Ruiz 1998]
- 49.4 mM for NH4+ (mutant D165N); [Clostridium] symbiosum [Paradisi 2005a]
- 5.1 mM for L-glutamate (mutant C872R, pH 9.0, 25°C); Janthinobacterium lividum [Kawakami 2014]
- 5.2 mM for L-glutamate (mutant C1141T, pH 9.0, 25°C); Janthinobacterium lividum [Kawakami 2014]
- 5.3 mM for L-glutamate (pH 10.5, 50°C); Pyrobaculum calidifontis [Wakamatsu 2013b]
- 5.3 mM for L-glutamate (pH 10.5, 50°C, recombinant enzyme); Pyrobaculum calidifontis [Wakamatsu 2013a]
- 5.4 mM for L-glutamate (mutant C825G, pH 9.0, 25°C); Janthinobacterium lividum [Kawakami 2014]
- 5.5 mM for L-glutamate; Neurospora crassa [Smith 1975]
- 5.6 mM for 2-oxoglutarate (pH 8.0); Salinibacter ruber [Bonete 2003]
- 5.82 mM for glutamate (pH 7, 25°C); Peptoniphilus asaccharolyticus [Carrigan 2005]
- 52.3 mM for NH4+ (mutant E27F); Bacillus subtilis [Khan 2005b]
- 55.6 mM for NH4+ (wild-type); Bacillus subtilis [Khan 2005b]
- 56.8 mM for NH4+ (mutant Q144R); Bacillus subtilis [Khan 2005b]
- 6.1 mM for L-glutamate (wild-type, pH 9.0, 25°C); Janthinobacterium lividum [Kawakami 2014]
- 6.5 mM for NH4+; Agaricus bisporus [Kersten 1999]
- 6.8 mM for L-glutamate (mutant D869A, pH 9.0, 25°C); Janthinobacterium lividum [Kawakami 2014]
- 60 mM for NH4+; Alicyclobacillus acidocaldarius [Consalvi 1994]
- 606 mM for 2-oxoglutarate (chimeric protein CEC consisting of the substrate-binding domain of CsGDH and the coenzyme-binding domain of Escherichia coli GDH, 1800 mM NH4Cl, Vmax: 200 micromol/min/mg, pH 8.0, 25°C); [Clostridium] symbiosum [Sharkey 2009]
- 62.8 mM for NH4+ (wild-type); [Clostridium] symbiosum [Paradisi 2005a]
- 7.1 mM for L-glutamate (in the presence of 5 mM NAD+, in 100 mM glycine/NaOH (pH 9.5), at 25°C); Janthinobacterium lividum [Kawakami 2007]
- 7.2 mM for L-glutamate (mutant V1139A, pH 9.0, 25°C); Janthinobacterium lividum [Kawakami 2014]
- 7.4 mM for glutamate; Bacillus cereus [Jahns 1993]
- 9.7 mM for NH4+; Pyrobaculum islandicum [Kujo 1998]
- 9.8 mM for NH3 (pH 9.5, 50°C); Pyrobaculum calidifontis [Wakamatsu 2013b]
- 9.8 mM for NH3 (pH 9.5, 50°C, recombinant enzyme); Pyrobaculum calidifontis [Wakamatsu 2013a]
- 96 mM for NH4+ (from double-reciprocal plots for concentrations between 5 mM and 200 mM); Bacillus cereus [Jahns 1993]
- 98 mM for L-glutamate; Entodinium caudatum [Newbold 2005]

kcat:
- 0.012 s-1 for 2-oxoglutarate (mutant M101S); Bacillus subtilis [Khan 2005a]
- 0.013 s-1 for 2-oxoglutarate (mutant G82K); Bacillus subtilis [Khan 2005a]
- 0.16 s-1 for NADP+ (pH 7, 25°C); Peptoniphilus asaccharolyticus [Carrigan 2005]
- 1.67 s-1 for NADPH (mutant enzyme E243R, in 100 mM potassium phosphate buffer at pH 7 with 20 mM oxoglutarate and 100 mM ammonium chloride); Peptoniphilus asaccharolyticus [Carrigan 2007]
- 1.71 s-1 for NADH (mutant enzyme E243R, in 100 mM potassium phosphate buffer at pH 7 with 20 mM oxoglutarate and 100 mM ammonium chloride); Peptoniphilus asaccharolyticus [Carrigan 2007]
- 10 s-1 for NADPH (wild type enzyme, in 100 mM potassium phosphate buffer at pH 7 with 20 mM oxoglutarate and 100 mM ammonium chloride); Peptoniphilus asaccharolyticus [Carrigan 2007]
- 10.6 s-1 for NADH (mutant enzyme E243K, in 100 mM potassium phosphate buffer at pH 7 with 20 mM oxoglutarate and 100 mM ammonium chloride); Peptoniphilus asaccharolyticus [Carrigan 2007]
- 10.9 s-1 for NADH (mutant enzyme W244S, in 100 mM potassium phosphate buffer at pH 7 with 20 mM oxoglutarate and 100 mM ammonium chloride); Peptoniphilus asaccharolyticus [Carrigan 2007]
- 12 s-1 for NADPH (pH 7, 25°C); Peptoniphilus asaccharolyticus [Carrigan 2005]
- 13.3 s-1 for L-glutamate (pH 7.5, 25°C); Arabidopsis thaliana [Grzechowiak 2020]
- 13.3 s-1 for L-glutamate (with NAD+, recombinant enzyme, pH and temperature not specified in the publication); Arabidopsis thaliana [Grzechowiak 2020]
- 14 s-1 for NAD+ (pH 10.5, 50°C); Pyrobaculum calidifontis [Wakamatsu 2013b]
- 14 s-1 for NAD+ (pH 10.5, 50°C, recombinant enzyme); Pyrobaculum calidifontis [Wakamatsu 2013a]
- 14.8 s-1 for NADPH (mutant enzyme E243K, in 100 mM potassium phosphate buffer at pH 7 with 20 mM oxoglutarate and 100 mM ammonium chloride); Peptoniphilus asaccharolyticus [Carrigan 2007]
- 15 s-1 for NAD+ (pH 9.0, 40°C, recombinant enzyme in presence of DMSO); Halobacterium salinarum [Munawar 2012]
- 16 s-1 for NAD+ (pH 9.0, 40°C, recombinant enzyme); Halobacterium salinarum [Munawar 2012]
- 16.4 s-1 for NADH (mutant enzyme D245K, in 100 mM potassium phosphate buffer at pH 7 with 20 mM oxoglutarate and 100 mM ammonium chloride); Peptoniphilus asaccharolyticus [Carrigan 2007]
- 16.9 s-1 for NADH (mutant enzyme E243D, in 100 mM potassium phosphate buffer at pH 7 with 20 mM oxoglutarate and 100 mM ammonium chloride); Peptoniphilus asaccharolyticus [Carrigan 2007]
- 17 s-1 for L-glutamate (pH 10.5, 50°C); Pyrobaculum calidifontis [Wakamatsu 2013b]
- 17 s-1 for L-glutamate (pH 10.5, 50°C, recombinant enzyme); Pyrobaculum calidifontis [Wakamatsu 2013a]
- 17 s-1 for L-glutamate (pH 9.0, 40°C, recombinant enzyme in presence of DMSO); Halobacterium salinarum [Munawar 2012]
- 18.1 s-1 for L-glutamate (wild-type); Bacillus subtilis [Khan 2005b]
- 20.3 s-1 for 2-oxoglutarate (pH 7, 25°C); Peptoniphilus asaccharolyticus [Carrigan 2005]
- 20.4 s-1 for NH4+ (pH 7, 25°C); Peptoniphilus asaccharolyticus [Carrigan 2005]
- 24 s-1 for L-glutamate (pH 9.0, 40°C, recombinant enzyme); Halobacterium salinarum [Munawar 2012]
- 3 s-1 for NADPH (mutant enzyme W244S, in 100 mM potassium phosphate buffer at pH 7 with 20 mM oxoglutarate and 100 mM ammonium chloride); Peptoniphilus asaccharolyticus [Carrigan 2007]
- 3.45 s-1 for oxaloacetate (mutant G82K); Bacillus subtilis [Khan 2005a]
- 31.3 s-1 for NADH (wild type enzyme, in 100 mM potassium phosphate buffer at pH 7 with 20 mM oxoglutarate and 100 mM ammonium chloride); Peptoniphilus asaccharolyticus [Carrigan 2007]
- 31.4 s-1 for NADH (pH 7, 25°C); Peptoniphilus asaccharolyticus [Carrigan 2005]
- 342 s-1 for 2-oxoglutarate (wild-type); Bacillus subtilis [Khan 2005b]
- 344 s-1 for 2-oxoglutarate (mutant E27F); Bacillus subtilis [Khan 2005b]
- 344 s-1 for 2-oxoglutarate (wild-type); Bacillus subtilis [Khan 2005a]
- 39 s-1 for NADH (pH 8.5, 40°C, recombinant enzyme); Halobacterium salinarum [Munawar 2012]
- 435 s-1 for 2-oxoglutarate (mutant Q144R, 1.3 times higher than that of the wild-type); Bacillus subtilis [Khan 2005b]
- 46 s-1 for 2-oxoglutarate (pH 8.5, 40°C, recombinant enzyme in presence of DMSO); Halobacterium salinarum [Munawar 2012]
- 47 s-1 for NADH (pH 8.5, 40°C, recombinant enzyme in presence of DMSO); Halobacterium salinarum [Munawar 2012]
- 5.06 s-1 for NADPH (mutant enzyme E243D, in 100 mM potassium phosphate buffer at pH 7 with 20 mM oxoglutarate and 100 mM ammonium chloride); Peptoniphilus asaccharolyticus [Carrigan 2007]
- 5.68 s-1 for oxaloacetate (mutant M101S); Bacillus subtilis [Khan 2005a]
- 56 s-1 for 2-oxoglutarate (pH 8.5, 40°C, recombinant enzyme); Halobacterium salinarum [Munawar 2012]
- 58 s-1 for NADH (pH 9.5, 50°C); Pyrobaculum calidifontis [Wakamatsu 2013b]
- 58 s-1 for NADH (pH 9.5, 50°C, recombinant enzyme); Pyrobaculum calidifontis [Wakamatsu 2013a]
- 58 s-1 for NH3 (pH 9.5, 50°C); Pyrobaculum calidifontis [Wakamatsu 2013b]
- 58 s-1 for NH3 (pH 9.5, 50°C, recombinant enzyme); Pyrobaculum calidifontis [Wakamatsu 2013a]
- 6 s-1 for NAD+ (pH 7, 25°C); Peptoniphilus asaccharolyticus [Carrigan 2005]
- 6 s-1 for NADPH (mutant enzyme D245K, in 100 mM potassium phosphate buffer at pH 7 with 20 mM oxoglutarate and 100 mM ammonium chloride); Peptoniphilus asaccharolyticus [Carrigan 2007]
- 6.7 s-1 for glutamate (pH 7, 25°C); Peptoniphilus asaccharolyticus [Carrigan 2005]
- 65 s-1 for 2-oxoglutarate (pH 9.5, 50°C); Pyrobaculum calidifontis [Wakamatsu 2013b]
- 65 s-1 for 2-oxoglutarate (pH 9.5, 50°C, recombinant enzyme); Pyrobaculum calidifontis [Wakamatsu 2013a]
- 84 s-1 for NH3 (pH 8.5, 40°C, recombinant enzyme in presence of DMSO); Halobacterium salinarum [Munawar 2012]
- 85 s-1 for NH3 (pH 8.5, 40°C, recombinant enzyme); Halobacterium salinarum [Munawar 2012]
- for oxaloacetate (mutant M101S); Bacillus subtilis [Khan 2005a]

kcat/KM:
- 0.0018 mM-1 s-1 for L-glutamate (pH 9.0, 40°C, recombinant enzyme in presence of DMSO); Halobacterium salinarum [Munawar 2012]
- 0.0035 mM-1 s-1 for L-glutamate (pH 9.0, 40°C, recombinant enzyme); Halobacterium salinarum [Munawar 2012]
- 0.29 mM-1 s-1 for NAD+ (mutant F232S/P262S/D263K , pH and temperature not specified in the publication); [Clostridium] symbiosum [BRENDA reference 726044]
- 0.72 mM-1 s-1 for NAD+ (pH 9.0, 40°C, recombinant enzyme); Halobacterium salinarum [Munawar 2012]
- 0.75 mM-1 s-1 for NAD+ (pH 9.0, 40°C, recombinant enzyme in presence of DMSO); Halobacterium salinarum [Munawar 2012]
- 1.7 mM-1 s-1 for NADH (pH 8.5, 40°C, recombinant enzyme); Halobacterium salinarum [Munawar 2012]
- 1.9 mM-1 s-1 for NADH (pH 8.5, 40°C, recombinant enzyme in presence of DMSO); Halobacterium salinarum [Munawar 2012]
- 115 mM-1 s-1 for NH3 (pH 8.5, 40°C, recombinant enzyme in presence of DMSO); Halobacterium salinarum [Munawar 2012]
- 149 mM-1 s-1 for NAD+ (wild-type enzyme, pH and temperature not specified in the publication); [Clostridium] symbiosum [BRENDA reference 726044]
- 16.5 mM-1 s-1 for 2-oxoglutarate (pH 8.5, 40°C, recombinant enzyme); Halobacterium salinarum [Munawar 2012]
- 3.2 mM-1 s-1 for L-glutamate (pH 10.5, 50°C); Pyrobaculum calidifontis [Wakamatsu 2013b]
- 3.2 mM-1 s-1 for L-glutamate (pH 10.5, 50°C, recombinant enzyme); Pyrobaculum calidifontis [Wakamatsu 2013a]
- 369 mM-1 s-1 for NADH (mutant F232S/P262S/D263K , pH and temperature not specified in the publication); [Clostridium] symbiosum [BRENDA reference 726044]
- 45 mM-1 s-1 for NH3 (pH 8.5, 40°C, recombinant enzyme); Halobacterium salinarum [Munawar 2012]
- 5.22 mM-1 s-1 for L-glutamate (with NAD+, recombinant enzyme, pH and temperature not specified in the publication); Arabidopsis thaliana [Grzechowiak 2020]
- 5.9 mM-1 s-1 for NH3 (pH 9.5, 50°C); Pyrobaculum calidifontis [Wakamatsu 2013b]
- 5.9 mM-1 s-1 for NH3 (pH 9.5, 50°C, recombinant enzyme); Pyrobaculum calidifontis [Wakamatsu 2013a]
- 500 mM-1 s-1 for NAD+ (pH 10.5, 50°C); Pyrobaculum calidifontis [Wakamatsu 2013b]
- 500 mM-1 s-1 for NAD+ (pH 10.5, 50°C, recombinant enzyme); Pyrobaculum calidifontis [Wakamatsu 2013a]
- 57.5 mM-1 s-1 for 2-oxoglutarate (pH 8.5, 40°C, recombinant enzyme in presence of DMSO); Halobacterium salinarum [Munawar 2012]
- 5800 mM-1 s-1 for NADH (pH 9.5, 50°C); Pyrobaculum calidifontis [Wakamatsu 2013b]
- 5800 mM-1 s-1 for NADH (pH 9.5, 50°C, recombinant enzyme); Pyrobaculum calidifontis [Wakamatsu 2013a]
- 71 mM-1 s-1 for 2-oxoglutarate (pH 9.5, 50°C); Pyrobaculum calidifontis [Wakamatsu 2013b]
- 71 mM-1 s-1 for 2-oxoglutarate (pH 9.5, 50°C, recombinant enzyme); Pyrobaculum calidifontis [Wakamatsu 2013a]
- 8110 mM-1 s-1 for NADH (wild-type enzyme, pH and temperature not specified in the publication); [Clostridium] symbiosum [BRENDA reference 726044]

References:
[Smith 1975] Smith, E.L.; Austen, B.M.; Blumenthal, K.M.; Nyc, J.F. Glutamate dehydrogenase (1975), The Enzymes, 3rd Ed. (Boyer, P. D. , ed. ), 11, 293-367.
[El-Shora 2001] El-Shora, H.M.; Abo-Kassem, E.M. Kinetic characterization of glutamate dehydrogenase of marrow cotyledons (2001), Plant Sci., 161, 1047-1053.
[Schlee 1994] Schlee, D.; Thoeringer, C.; Tintemann, H. Purification and properties of glutamate dehydrogenase in Scots pine (Pinus sylvestris) needles (1994), Physiol. Plant., 92, 467-472.
[Anderson 1993] Anderson, B.M.; Anderson, C.D.; Van Tassell, R.L.; Lyerly, D.M.; Wilkins, T.D. Purification and characterization of Clostridium difficile glutamate dehydrogenase (1993), Arch. Biochem. Biophys., 300, 483-488.
[Consalvi 1994] Consalvi, V.; Chiaraluce, R.; Millevoi, S.; Pasquo, A.; Politi, L.; De Rosa, M.; Scandurra, R. NAD-dependent glutamate dehydrogenase from the thermophilic eubacterium Bacillus acidocaldarius (1994), Comp. Biochem. Physiol. B, 109, 691-699.
[Camardella 2002a] Camardella, L.; Di Fraia, R.; Antignani, A.; Ciardiello, M.A.; di Prisco, G.; Coleman, J.K.; Buchon, L.; Guespin, J.; Russell, N.J. The Antarctic Psychrobacter sp. TAD1 has two cold-active glutamate dehydrogenases with different cofactor specificities. Characterisation of the NAD+-dependent enzyme (2002), Comp. Biochem. Physiol. A, 131, 559-567.
[Kersten 1999] Kersten, M.A.S.H.; Muller, Y.; Baars, J.J.P.; Op den Camp, H.J.M.; Van der Drift, C.; Van Griensven, L.J.L.D.; Visser, J.; Schaap, P.J. NAD+-dependent glutamate dehydrogenase of the edible mushroom Agaricus bisporus: biochemical and molecular characterization (1999), Mol. Gen. Genet., 261, 452-462.
[Jongsareejit 1998] Jongsareejit, B.; Fujiwara, S.; Takagi, M.; Imanaka, T. Comparison of two glutamate producing enzymes from the hyperthermophilic archaeon Pyrococcus sp. KOD1 (1998), FEMS Microbiol. Lett., 158, 243-248.
[Garnier 1997] Garnier, A.; Berredjem, A.; Botton, B. Purification and characterization of the NAD-dependent glutamate dehydrogenase in the ectomycorrhizal fungus Laccaria bicolor (Maire) Orton (1997), Fungal Genet. Biol., 22, 168-176.
[Ruiz 1998] Ruiz, J.L.; Ferrer, J.; Camacho, M.; Bonete, M.J. NAD-specific glutamate dehydrogenase from Thermus thermophilus HB8: purification and enzymic properties (1998), FEMS Microbiol. Lett., 159, 15-20.
[Pamula 1996] Pamula, F.; Wheldrake, J.F. Kinetic properties and the mechanism of activation of NAD-dependent glutamate dehydrogenase from Dictyostelium discoideum (1996), Biochem. Mol. Biol. Int., 38, 729-738.
[Minambres 2000] Minambres, B.; Olivera, E.R.; Jensen, R.A.; Luengo, J.M. A new class of glutamate dehydrogenases (GDH) (2000), J. Biol. Chem., 275, 39529-39542.
[Nguyen 1997] Nguyen, K.T.; Nguyen, L.T.; Kopecky, J.; Behal, V. Properties of NAD-dependent glutamate dehydrogenase from the tylosin producer Streptomyces fradiae (1997), Can. J. Microbiol., 43, 1005-1010.
[Kujo 1998] Kujo, C.; Ohshima, T. Enzymological characteristics of the hyperthermostable NAD-dependent glutamate dehydrogenase from the archaeon Pyrobaculum islandicum and effects of denaturants and organic solvents (1998), Appl. Environ. Microbiol., 64, 2152-2157.
[Jahns 1993] Jahns, T.; Kaltwasser, H. Properties of the cold-labile NAD+-specific glutamate dehydrogenase from Bacillus cereus DSM 31 (1993), J. Gen. Microbiol., 139, 775-780.
[Camardella 2002b] Camardella, L.; di Fraia, R.; Antignani, A.; Ciardiello, M.A.; di Prisco, G.; Coleman, J.K.; Buchon, L.; Guespin, J.; Russell, N.J. The antarctic Psychrobacter sp. TAD1 has two cold-active glutamate dehydrogenases with different cofactor specificities. Characterisation of the NAD+-dependent enzyme (2002), Comp. Biochem. Physiol. A, 131A, 559-567.
[Bonete 2003] Bonete, M.J.; Perez-Pomares, F.; Diaz, S.; Ferrer, J.; Oren, A. Occurrence of two different glutamate dehydrogenase activities in the halophilic bacterium Salinibacter ruber (2003), FEMS Microbiol. Lett., 226, 181-186.
[Carrigan 2005] Carrigan, J.B.; Coughlan, S.; Engel, P.C. Properties of the thermostable glutamate dehydrogenase of the mesophilic anaerobe Peptostreptoccus asaccharolyticus purified by a novel method after over-expression in an Escherichia coli host (2005), FEMS Microbiol. Lett., 244, 53-59.
[Goda 2005] Goda, S.; Kojima, M.; Nishikawa, Y.; Kujo, C.; Kawakami, R.; Kuramitsu, S.; Sakuraba, H.; Hiragi, Y.; Ohshima, T. Intersubunit interaction induced by subunit rearrangement is essential for the catalytic activity of the hyperthermophilic glutamate dehydrogenase from Pyrobaculum islandicum (2005), Biochemistry, 44, 15304-15313.
[Paradisi 2005a] Paradisi, F.; Dean, J.L.; Geoghegan, K.F.; Engel, P.C. Spontaneous chemical reversion of an active site mutation: deamidation of an asparagine residue replacing the catalytic aspartic acid of glutamate dehydrogenase (2005), Biochemistry, 44, 3636-3643.
[Khan 2005a] Khan, I.H.; Kim, H.; Ashida, H.; Ishikawa, T.; Shibata, H.; Sawa, Y. Altering the substrate specificity of glutamate dehydrogenase from Bacillus subtilis by site-directed mutagenesis (2005), Biosci. Biotechnol. Biochem., 69, 1802-1805.
[Khan 2005b] Khan, M.I.; Ito, K.; Kim, H.; Ashida, H.; Ishikawa, T.; Shibata, H.; Sawa, Y. Molecular properties and enhancement of thermostability by random mutagenesis of glutamate dehydrogenase from Bacillus subtilis (2005), Biosci. Biotechnol. Biochem., 69, 1861-1870.
[Newbold 2005] Newbold, C.J.; McEwan, N.R.; Calza, R.E.; Chareyron, E.N.; Duval, S.M.; Eschenlauer, S.C.; McIntosh, F.M.; Nelson, N.; Travis, A.J.; Wallace, R.J. An NAD(+)-dependent glutamate dehydrogenase cloned from the ruminal ciliate protozoan, Entodinium caudatum (2005), FEMS Microbiol. Lett., 247, 113-121.
[Hamza 2007] Hamza, M.A.; Martin, S.R.; Engel, P.C. The contribution of tryptophan residues to conformational changes in clostridial glutamate dehydrogenase - W64 and W449 as mediators of the cooperative response to glutamate (2007), FEBS J., 274, 4126-4134.
[Carrigan 2007] Carrigan, J.B.; Engel, P.C. Probing the determinants of coenzyme specificity in Peptostreptococcus asaccharolyticus glutamate dehydrogenase by site-directed mutagenesis (2007), FEBS J., 274, 5167-5174.
[Kawakami 2007] Kawakami, R.; Sakuraba, H.; Ohshima, T. Gene cloning and characterization of the very large NAD-dependent L-glutamate dehydrogenase from the psychrophile Janthinobacterium lividum, isolated from cold soil (2007), J. Bacteriol., 189, 5626-5633.
[Li 2009] Li, M.; Smith, C.J.; Walker, M.T.; Smith, T.J. Novel inhibitors complexed with glutamate dehydrogenase: allosteric regulation by control of protein dynamics (2009), J. Biol. Chem., 284, 22988-23000.
[Sharkey 2009] Sharkey, M.A.; Engel, P.C. Modular coenzyme specificity: a domain-swopped chimera of glutamate dehydrogenase (2009), Proteins, 77, 268-278.
[Munawar 2012] Munawar, N.; Engel, P.C. Overexpression in a non-native halophilic host and biotechnological potential of NAD+-dependent glutamate dehydrogenase from Halobacterium salinarum strain NRC-36014 (2012), Extremophiles, 16, 463-476.
[Wakamatsu 2013a] Wakamatsu, T.; Higashi, C.; Ohmori, T.; Doi, K.; Ohshima, T. Biochemical characterization of two glutamate dehydrogenases with different cofactor specificities from a hyperthermophilic archaeon Pyrobaculum calidifontis (2013), Extremophiles, 17, 379-389.
[BRENDA reference 726044] BRENDA reference 726044 
[Joshi 2013] Joshi, C.; Pathan, E.; Punekar, N.; Tupe, S.; Kapadnis, B.; Deshpande, M. A biochemical correlate of dimorphism in a zygomycete Benjaminiella poitrasii Characterization of purified NAD-dependent glutamate dehydrogenase, a target for antifungal agents (2013), Antonie van Leeuwenhoek, 104, 25-36 .
[Kawakami 2014] Kawakami, R.; Sakuraba, H.; Ohshima, T. Identification of catalytic residues of a very large NAD-glutamate dehydrogenase from Janthinobacterium lividum by site-directed mutagenesis (2014), Biosci. Biotechnol. Biochem., 78, 2045-2050 .
[Wakamatsu 2013b] Wakamatsu, T.; Higashi, C.; Ohmori, T.; Doi, K.; Ohshima, T. Biochemical characterization of two glutamate dehydrogenases with different cofactor specificities from a hyperthermophilic archaeon Pyrobaculum calidifontis (2013), Extremophiles, 17, 379-389 .
[Grzechowiak 2020] Grzechowiak, M.; Sliwiak, J.; Jaskolski, M.; Ruszkowski, M. Structural studies of glutamate dehydrogenase (isoform 1) from Arabidopsis thaliana, an important enzyme at the branch-point between carbon and nitrogen metabolism (2020), Front. Plant Sci., 11, 754 .